A human signalling or metabolic network element (an asterisk marks a variant)

## Definition
Glc-6P -- SLC37A4 -> Glc-6P(ER)

## Steps
1) Glc-6P (D-Glucose 6-phosphate) is converted or moved to Glc-6P(ER) (D-Glucose 6-phosphate) by SLC37A4.

## Metabolites
* D-Glucose 6-phosphate (C00092)

## Genes
* SLC37A4; solute carrier family 37 member 4 (GeneID 2542)

This network is Transport of glucose 6-phosphate.
KEGG network element N00816, Homo sapiens
Type: Reference

## Network maps
* Glycogen metabolism (nt06017)
